Pathway figure: Pharmacological Therapies for the Management of Inflammatory Bone Resorption in Periodontal Disease: A Review of Preclinical Studies
Paper: Pharmacological Therapies for the Management of Inflammatory Bone Resorption in Periodontal Disease: A Review of Preclinical Studies. Angelica Leticia Reis Pavanelli, et al. Biomed Res Int. 2022;2022:5832009. PMC9085331, F2

Caption: Denosumab acts similarly to OPG, which is RANKL's natural decoy receptor; denosumab binds to RANKL, preventing the binding of RANKL to its receptor, RANK, on the surface of osteoclasts and also on osteoclast precursors. Thus, the RANK signaling pathway is not activated, resulting in impaired osteoclast precursor differentiation and function and possibly osteoclast apoptosis. All these effects lead to inhibition of bone resorption. Bisphosphonates act on osteoclasts, but not on their precursors. Bisphosphonates are internalized into osteoclasts possibly by endocytosis. Subsequently, bisphosphonates inhibit FPP synthase, a key enzyme in the mevalonate signaling pathway. This leads to impaired intracellular protein prenylation impairing osteoclast function and apoptosis. Thus, bone resorption is inhibited.
